CD38 (Homo sapiens): relations recorded in Comparative Toxicogenomics Database
Pathway Commons computed the links between genes from records about chemicals. Many just mean that two genes share a chemical or a treatment in the cited papers.

CD38 has its expression controlled by IFNA1 [PMID 11583285]; IFNA13 [PMID 11583285]; IFNA2 [PMID 14669796]; PRKCD [PMID 21393419]; PTK2 [PMID 16226872]; TGFB1 [PMID 21768398]; TNF.
CD38 is affected by 2-(2-amino-3-methoxyphenyl)chromen-4-one [PMID 16329108]; 4-\{[(5,5,8,8-tetramethyl-5,6,7,8-tetrahydronaphthalen-2-yl)carbonyl]amino\}benzoic acid [PMID 16329108]; 5-fluorouracil [PMID 16584549]; 9-cis-retinoic acid [PMID 15964820, 21393419]; Arsenic Trioxide [PMID 31307525]; CGP 52608 [PMID 28238834]; Dasatinib [PMID 17962511]; LY294002 [PMID 22556157]; N-formyl-L-methionyl-L-leucyl-L-phenylalanine [PMID 15494208]; Resveratrol [PMID 18089832, 25888808]; Ro 31-8220 [PMID 21393419]; S-(1,2-dichlorovinyl)-L-cysteine [PMID 35811015]; SB 203580 [PMID 15494208]; Zinc deficiency [PMID 22171008]; aflatoxin B1 [PMID 27153756, 30157460]; all-trans-retinoic acid [PMID 9450572, 15498508, 16054129, 16226872, 16275619, 16329108 and 5 more]; antimycin A [PMID 10491287]; benzo[a]pyrene [PMID 27901495]; bisphenol A [PMID 31601247]; bortezomib [PMID 20977926]; calcitriol [PMID 16329108]; cisplatin [PMID 27392435]; crocidolite asbestos [PMID 24160326]; cycloheximide [PMID 21393419]; dacarbazine [PMID 11583285, 14669796, 16078447].
CD38 is affected by dimethyl sulfoxide [PMID 15964820]; fonofos [PMID 22847954]; fulvestrant [PMID 31601247]; hydroxychloroquine [PMID 28863153]; iron dichloride [PMID 35984750]; isotretinoin [PMID 16275619]; methotrexate [PMID 28863153]; methyl methanesulfonate [PMID 23649840]; mono(2-ethylhexyl) phthalate [PMID 36695872]; nickel atom [PMID 24768652]; novobiocin [PMID 11853877]; oligomycin [PMID 10491287]; omacetaxine mepesuccinate [PMID 31307525]; parathion [PMID 22847954]; progesterone [PMID 21768398, 21770760]; protein kinase inhibitor [PMID 28003376]; quercitrin [PMID 25193878]; rotenone [PMID 8833408, 10491287]; rottlerin [PMID 21393419]; silicon dioxide [PMID 25895662]; sulfasalazine [PMID 28863153]; tamibarotene [PMID 15498508, 21393419]; terbufos [PMID 22847954].
CD38 is in a complex with RORA.